Caption: ROS produced by mitochondria enters the cell nucleus and causes the telomere DDR, activates p53, inhibits PGC-1α signaling pathway and affects mitochondrial function, eventually induces cellular senescence. Telomerase catalyzes the removal of subunit TERT stimulated by oxidative stress from the nuclei and locates in mitochondria. This co-localization of TERT and mitochondria protects mitochondrial function by reducing mitochondrial ROS production. :increase; :reduce; ⟝,⟞:inhibition
Paper: Telomeres and Mitochondrial Metabolism: Implications for Cellular Senescence and Age-related Diseases. Xingyu Gao, et al. Stem Cell Rev Rep. 2022;18(7):2315-2327. PMC9033418, F2
Pathway figure: Telomeres and Mitochondrial Metabolism: Implications for Cellular Senescence and Age-related Diseases
